A biochemical reaction

Equation
trans,trans-Farnesyl diphosphate <=> cis-Muurola-3,5-diene + Diphosphate

Compounds
  Diphosphate (C00013, H4P2O7)
  trans,trans-Farnesyl diphosphate (C00448, C15H28O7P2)
  cis-Muurola-3,5-diene (C19753, C15H24)

Substrate-product pairs
  trans,trans-Farnesyl diphosphate / cis-Muurola-3,5-diene (RC02589)

Pathways
  Sesquiterpenoid and triterpenoid biosynthesis (map00909)

This reaction is (2E,6E)-farnesyl-diphosphate diphosphate-lyase (cis-muuroladiene-forming).
KEGG reaction R09626

Enzymes
  cis-muuroladiene synthase (EC 4.2.3.67)

Orthologs
  cis-muuroladiene synthase (MXPSS1, K15809)

Cross-references
  RHEA: 29490
